Pathway figure: Cyclic nucleotide signaling pathways and phosphodiesterase (PDE)-mediated regulation
Paper: Phosphodiesterase signaling in asthma: mechanistic insights and emerging therapeutic strategies. Abdulelah Alnusayri, et al. Naunyn Schmiedebergs Arch Pharmacol. 2026 Feb 17;399(8). PMC13269498, F2

Caption: Overview of cyclic nucleotide signaling pathways and phosphodiesterase (PDE)-mediated regulation. Extracellular stimuli activate adenylyl cyclase or guanylyl cyclase, respectively, to generate cyclic AMP (cAMP) from ATP or cyclic GMP (cGMP) from GTP. cAMP activates protein kinase A (PKA), whereas cGMP activates protein kinase G (PKG), leading to downstream phosphorylation of target proteins and subsequent biological responses. PDEs terminate cyclic nucleotide signaling by hydrolyzing cAMP to 5′-AMP or cGMP to 5′-GMP. PDE isoenzymes differ in substrate specificity, with some preferentially hydrolyzing cAMP (e.g., PDE3/4/7), others preferentially hydrolyzing cGMP (e.g., PDE5/9), and certain families showing dual-substrate activity (e.g., PDE1/2). Abbreviations: cAMP, cyclic adenosine monophosphate; cGMP, cyclic guanosine monophosphate; PDE, phosphodiesterase; PKA, protein kinase A; PKG, protein kinase G
